EC 2.4.1.252: GDP-mannose:cellobiosyl-diphosphopolyprenol alpha-mannosyltransferase (BRENDA)
Reaction: GDP-mannose + D-Glc-beta-(1->4)-Glc-alpha-1-diphospho-ditrans,octacis-undecaprenol = GDP + D-Man-alpha-(1->3)-D-Glc-beta-(1->4)-D-Glc-alpha-1-diphospho-ditrans,octacis-undecaprenol
Class: Transferases > Glycosyltransferases > Hexosyltransferases
Synonyms: AceA, alpha-mannosyltransferase AceA, GDP-mannosyltransferase, gumH
MetaCyc pathways: acetan biosynthesis; xanthan biosynthesis

Protein in Komagataeibacter xylinus: studied in [Lellouch 2000, Abdian 2000, Geremia 1990]; aceC (Q44571) (significant degree of homology with the alpha-mannosyltransferase GumH of Xanthomonas campestris) [Petroni 1996]
Natural substrates and products in Komagataeibacter xylinus: GDP-mannose + D-Glc-beta-(1->4)-Glc-alpha-1-diphospho-ditrans,octacis-undecaprenol -> GDP + D-Man-alpha-(1->3)-D-Glc-beta-(1->4)-D-Glc-alpha-1-diphospho-ditrans,octacis-undecaprenol [Lellouch 2000]; GDP-mannose + D-Glc-beta-(1->4)-Glc-alpha-1-diphospho-ditrans,octacis-undecaprenol -> GDP + D-Man-alpha-(1->3)-D-Glc-beta-(1->4)-D-Glc-alpha-1-diphospho-ditrans,octacis-undecaprenol (the enzyme is involved in the biosynthesis of the exopolysaccharide acetan) [Geremia 1990]
Substrates and products in Komagataeibacter xylinus: GDP-mannose + D-Glc-beta-(1->4)-Glc-alpha-1-diphospho-ditrans,octacis-undecaprenol -> GDP + D-Man-alpha-(1->3)-D-Glc-beta-(1->4)-D-Glc-alpha-1-diphospho-ditrans,octacis-undecaprenol (the enzyme is involved in the biosynthesis of the exopolysaccharide acetan) [Lellouch 2000]; GDP-mannose + D-Glc-beta-(1->4)-Glc-alpha-1-diphosphophytanol -> GDP + D-Man-alpha-(1->3)-D-Glc-beta-(1->4)-D-Glc-alpha-1-diphosphophytanol (synthetic phytanyl-pyrophosphate-linked cellobiose functions as an acceptor for the AceA mannosyltransferase reaction in vitro. Neither the chain length nor the saturation state, notably of the first isoprene unit, are critical to the AceA mannosyltransferase activity) [Lellouch 2000]; GDP-mannose + D-Glc-beta-(1->4)-Glc-alpha-1-diphospho-ditrans,octacis-undecaprenol -> GDP + D-Man-alpha-(1->3)-D-Glc-beta-(1->4)-D-Glc-alpha-1-diphospho-ditrans,octacis-undecaprenol [Petroni 1996]; GDP-mannose + D-Glc-beta-(1->4)-Glc-alpha-1-diphospho-ditrans,octacis-undecaprenol -> GDP + D-Man-alpha-(1->3)-D-Glc-beta-(1->4)-D-Glc-alpha-1-diphospho-ditrans,octacis-undecaprenol (AceA is not able to use free cellobiose as a substrate, indicating that the pyrophosphate-lipid moiety is needed for enzymatic activity; product: characterisation of the in vitro reaction product) [Abdian 2000, Geremia 1990]; AceA Lys211 and Glu295 are involved in nucleotide sugar donor binding. Glu287 of the EX7E is a potential catalytic residue [Abdian 2000]
Inhibitors (-) in Komagataeibacter xylinus: no inhibition by cellobiose [Geremia 1990]
Function in Komagataeibacter xylinus: physiological function (the enzyme is involved in acetan polysaccharide synthesis. AceA can complement a Xanthomonas campestris mutant that is deficient in the homologous gene gumH (involved in xanthan biosynthesis)) [Petroni 1996]; physiological function (the enzyme is involved in the biosynthesis of the exopolysaccharide acetan) [Geremia 1990]
Localisation in Komagataeibacter xylinus: membrane (associated with) [Abdian 2000]
Variants in Komagataeibacter xylinus: E287A (mutant enzyme loses activity in vivo and in vitro) [Abdian 2000]; E295A (mutant enzyme retains residual activity in the in vivo assay) [Abdian 2000]; H127A (retains reduced but significant activity both in vitro and in vivo) [Abdian 2000]; K211A (mutant enzyme loses activity in vivo and in vitro) [Abdian 2000]; S162A (retains reduced but significant activity both in vitro and in vivo) [Abdian 2000]
Cloning in Komagataeibacter xylinus: recombinantly expressed in Escherichia coli [Lellouch 2000]; recombinant mutant AceA expressed in Escherichia coli and in Xanthomonas campestris gumH- strain [Abdian 2000]; overproduced in Escherichia coli. The aceA ORF is subcloned into the expression vector pET29 in frame with the S-tag epitope. The recombinant protein is identified, and culture conditions are optimised for production of the soluble protein [Geremia 1990]
Names used in Komagataeibacter xylinus: AceA [Lellouch 2000, Petroni 1996, Geremia 1990]; alpha-mannosyltransferase AceA [Abdian 2000]

Protein in Xylella fastidiosa: studied in [Muniz 2004, Alves 2011]
Substrates and products in Xylella fastidiosa: GDP-mannose + cellobiose-diphosphate-polyprenol carrier lipid -> GDP + D-mannose-alpha-(1-3)-cellobiose-diphosphate-polyprenol carrier lipid (GumH enzyme is an alpha-1,3-mannosyltransferase responsible for the transfer of mannose from GDP-mannose to the cellobiose-diphosphate-polyprenol carrier lipid during the assembly of the tetrasaccharide repeat unit of the exopolysaccharide fastidian gum) [Muniz 2004]
Function in Xylella fastidiosa: physiological function (GumH enzyme is an alpha-1,3-mannosyltransferase responsible for the transfer of mannose from GDP-mannose to the cellobiose-diphosphate-polyprenol carrier lipid during the assembly of the tetrasaccharide repeat unit of the exopolysaccharide fastidian gum) [Muniz 2004]
Subunits in Xylella fastidiosa: monomer (1 * 45000, dynamic light scattering) [Muniz 2004]
Molecular weight in Xylella fastidiosa: 45000 Da (1 * 45000, dynamic light scattering) [Muniz 2004]
Cloning in Xylella fastidiosa: expressed in fusion with maltose-binding protein in Escherichia coli BL21(DE3) cells and as His-tagged protein in Rosetta(DE3)pLysS cells [Muniz 2004]
Purification in Xylella fastidiosa: maltose-binding-protein-fused enzyme is partially purified by amylose column chromatography, His-tagged enzyme is purified by Ni-NTA column chromatography [Muniz 2004]
Application in Xylella fastidiosa: analysis (method for real-time detection of recombinant GumH enzymatic activity using a Quartz Crystal Microbalance with dissipation monitoring, QCM-D. Monitoring the real-time cellobiose-diphosphate-polyprenol carrier lipid-QCM-D transducer in the presence of GDP-man and GumH enzyme shows a mass increase, indicating the transfer of mannose. The determination of mannosyltransferase function is validated by a HPLC method developed for determination of GDP produced by enzymatic reaction) [Alves 2011]
Names used in Xylella fastidiosa: GDP-mannosyltransferase [Muniz 2004]; gumH [Muniz 2004, Alves 2011]

Protein in Xanthomonas campestris: studied in [Ielpi 1993]; pv. campestris [Katzen 1998]
Natural substrates and products in Xanthomonas campestris: GDP-mannose + D-Glc-beta-(1->4)-Glc-alpha-1-diphosphopolyprenol -> GDP + D-Man-alpha-(1->3)-D-Glc-beta-(1->4)-D-Glc-alpha-1-diphosphopolyprenol (the enzyme is involved in biosynthesis of xanthan) [Katzen 1998]
Substrates and products in Xanthomonas campestris: GDP-mannose + D-Glc-beta-(1->4)-Glc-alpha-1-diphospho-ditrans,octacis-undecaprenol -> GDP + D-Man-alpha-(1->3)-D-Glc-beta-(1->4)-D-Glc-alpha-1-diphospho-ditrans,octacis-undecaprenol (EDTA-treated Xanthomonas campestris cells are used as both enzyme preparation and lipid-P acceptor, and UDP-Glc, GDP-Man, and UDP-glucuronic acid are used as sugar donors. A linear pentasaccharide unit is assembled on a polyprenol-phsophate lipid carrier by the sequential addition of glucose-1-phosphate, glucose, mannose, glucuronic acid, and mannose) [Ielpi 1993]; GDP-mannose + D-Glc-beta-(1->4)-Glc-alpha-1-diphosphopolyprenol -> GDP + D-Man-alpha-(1->3)-D-Glc-beta-(1->4)-D-Glc-alpha-1-diphosphopolyprenol [Katzen 1998]
Function in Xanthomonas campestris: malfunction (from the biochemical analysis of a defined set of Xanthomonas campestris gum mutants, experimental data are reported for assigning functions to the products of the gum genes. Inactivation of gumH completely abolishes in vitro polymer formation. Permeabilized cells are incubated with UDP-glucose, GDPmannose, and UDP-glucuronic acid, one of them labeled in the sugar moiety. Accumulating intermediates are analysed. Oligosaccharides obtained from gumH- strain XcH can be resolved into two components: a compound with the same mobility as the disaccharide cellobiose and glucose. XcH cells labeled with UDP-[14C]glucuronic acid or GDP-[14C]mannose do not incorporate radioactivity into the 1203 extract) [Katzen 1998]; physiological function (the enzyme is involved in biosynthesis of xanthan) [Katzen 1998]
Application in Xanthomonas campestris: synthesis (the enzyme is involved in biosynthesis of xanthan, an industrially important exopolysaccharide) [Katzen 1998]
Names used in Xanthomonas campestris: gumH [Katzen 1998]

Protein in Xanthomonas oryzae: Q5GXZ4 (pv. oryzae) [Lee 2008, Kim 2008]
Natural substrates and products in Xanthomonas oryzae: GumH is involved in biosynthesis of the pentasaccharide repeating unit of xanthan. It is suggested that the wild-type Xanthomonas oryzae-produced xanthan is assembled by the sequential addition of UDP-glucose, UDP-glucose, GDP-mannose, UDPglucuronic acid, and GDP-mannose onto a polyprenol phosphate carrier, by the glycosyltransferase homologues encoded by the gumD, gumM, gumH, gumK, and gumI genes, respectively [Kim 2008]
Function in Xanthomonas oryzae: the gum gene cluster constitutes an operon expressed from multiple promoters located upstream of gumB and gumG, respectively. The existence of two internal promoters is newly identified in the Xanthomonas oryzae gum gene cluster through the insertion mutations with the rrnB transcriptional terminator and RT-PCR analyses [Lee 2008]; malfunction (significantly attenuated production of xanthan in knock-out mutant strain) [Kim 2008]; physiological function (GumH is involved in biosynthesis of the pentasaccharide repeating unit of xanthan) [Kim 2008]
Names used in Xanthomonas oryzae: gumH [Kim 2008]

References:
[Lellouch 2000] Lellouch, A.C.; Watt, G.M.; Geremia, R.A.; Flitsch, S.L. Phytanyl-pyrophosphate-linked substrate for a bacterial alpha-mannosyltransferase (2000), Biochem. Biophys. Res. Commun., 272, 290-292.
[Lee 2008] Lee, C.K.; Lee, B.M.; Cho, J.Y. Identification of new internal promoters of the Xanthomonas oryzae pathovar oryzae gum gene cluster (2008), Biotechnol. Lett., 30, 521-527.
[Kim 2008] Kim, S.Y.; Kim, J.G.; Lee, B.M.; Cho, J.Y. Mutational analysis of the gum gene cluster required for xanthan biosynthesis in Xanthomonas oryzae pv oryzae (2008), Biotechnol. Lett., 31, 265-270.
[Ielpi 1993] Ielpi, L.; Couso, R.O.; Dankert, M.A. Sequential assembly and polymerization of the polyprenol-linked pentasaccharide repeating unit of the xanthan polysaccharide in Xanthomonas campestris (1993), J. Bacteriol., 175, 2490-2500.
[Petroni 1996] Petroni, E.A.; Ielpi, L. Isolation and nucleotide sequence of the GDP-mannose:cellobiosyl-diphosphopolyprenol alpha-mannosyltransferase gene from Acetobacter xylinum (1996), J. Bacteriol., 178, 4814-4821.
[Katzen 1998] Katzen, F.; Ferreiro, D.U.; Oddo, C.G.; Ielmini, M.V.; Becker, A.; Pühler, A.; Ielpi, L. Xanthomonas campestris pv. campestris gum mutants: effects on xanthan biosynthesis and plant virulence (1998), J. Bacteriol., 180, 1607-1617.
[Abdian 2000] Abdian, P.L.; Lellouch, A.C.; Gautier, C.; Ielpi, L.; Geremia, R.A. Identification of essential amino acids in the bacterial (2000), J. Biol. Chem., 275, 40568-40575.
[Geremia 1990] Geremia, R.A.; Roux, M.; Ferreiro, D.U.; Dauphin-Dubois, R.; Lellouch, A.C.; Ielpi, L. Expression and biochemical characterisation of recombinant AceA, a bacterial alpha-mannosyltransferase (1990), Mol. Gen. Genet., 261, 933-940.
[Muniz 2004] Muniz, J.R.; Alves, C.A.; de Pieri, C.; Beltramini, L.M.; Selistre-de-Araujo, H.S.; Vettore, A.L.; da Silva, F.R.; Arruda, P.; Garratt, R.C.; Oliva, G.; Souza, D.H. Overexpression, purification, biochemical characterization, and molecular modeling of recombinant GDP-mannosyltransferase (GumH) from Xylella fastidiosa (2004), Biochem. Biophys. Res. Commun., 315, 485-492.
[Alves 2011] Alves, C.A.; Pedroso, M.M.; de Moraes, M.C.; Souza, D.H.; Cass, Q.B.; Faria, R.C. Real-time investigation of mannosyltransferase function of a Xylella fastidiosa recombinant GumH protein using QCM-D (2011), Biochem. Biophys. Res. Commun., 408, 571-575.